Phenol degradation: steps and enzymes across species

Class: Aromatic compound metabolism. Curated in 5 organisms.

Members:
- Phenol 2-monooxygenase (EC 1.14.13.7), 2 proteins: phenol + NADPH + O2 + H(+) = catechol + NADP(+) + H2O
- Acetaldehyde dehydrogenase (EC 1.2.1.10), 1 protein: acetaldehyde + NAD(+) + CoA = acetyl-CoA + NADH + H(+)
- 4-hydroxy-2-oxovalerate aldolase (EC 4.1.3.39), 1 protein: (S)-4-hydroxy-2-oxopentanoate = acetaldehyde + pyruvate
- Phenol 2-monooxygenase, auxiliary component DmpK, 1 protein
- Phenol 2-monooxygenase, oxygenase component DmpL (EC 1.14.13.244), 1 protein: phenol + NADH + O2 + H(+) = catechol + NAD(+) + H2O
- Phenol 2-monooxygenase, stimulatory component DmpM (EC 1.14.13.244), 1 protein: phenol + NADH + O2 + H(+) = catechol + NAD(+) + H2O
- Phenol 2-monooxygenase, oxygenase component DmpN (EC 1.14.13.244), 1 protein: phenol + NADH + O2 + H(+) = catechol + NAD(+) + H2O
- Phenol 2-monooxygenase, oxygenase component DmpO (EC 1.14.13.244), 1 protein: phenol + NADH + O2 + H(+) = catechol + NAD(+) + H2O
- Phenol 2-monooxygenase, reductase component DmpP (EC 1.14.13.244), 1 protein: phenol + NADH + O2 + H(+) = catechol + NAD(+) + H2O
- Phenol 2-monooxygenase, oxygenase component MhpL (EC 1.14.13.244), 1 protein: phenol + NADH + O2 + H(+) = catechol + NAD(+) + H2O
- Phenol hydroxylase P5 protein (EC 1.14.13.7), 1 protein: phenol + NADPH + O2 + H(+) = catechol + NADP(+) + H2O
- Phenol hydroxylase (EC 1.14.13.7), 1 protein: phenol + NADPH + O2 + H(+) = catechol + NADP(+) + H2O
